Connections between the Cell Cycle and the DNA Damage Response in Plants
Connections between the Cell Cycle and the DNA Damage Response in Plants. Naomie Gentric, et al. Int J Mol Sci. 2021 Sep;22(17):9558. PMC8431409, F2

The SOG1-independent DDR signalling appears to favour the onset of DNA damage repair mechanisms. RBR, together with E2FA are key regulators of both cell cycle and DDR genes in the absence of DNA lesions []. Upon DNA damage, the SOG1 transcription factor overtakes the transcriptional regulation response to fine-tune DDR signalling. Thus, among hundreds of targets, the WEE1 kinase, other ANAC transcription factors or CKI proteins, such as SMR4, SMR5, SMR7, and KRP6, are activated. By inhibiting the CDK/CYC complex, other regulators, such as the Rep-MYBs, are not further phosphorylated, and these TFs accumulate in the cell, hence, contributing to block the cell cycle progression. Then, to avoid the transmission of damaged DNA, the cell will either switch towards endoreduplication or proceed to DNA lesion repair. In this option, the RBR-E2F pathway can be activated to setup DNA repair mainly by homologous recombination, this signalling pathway could be activated either via the activity of the CDKB1;1/CYCB1;1 complex, or via a SOG1-independent activation from upstream components not yet identified. Finally, if none of these alternatives is reached, then cell death will occur. A question mark (?) indicates that further experimental data are needed for confirmation of the indicated connections.

Text mining of the figure suggests these Homo sapiens genes: RAD51, BRCA1, WEE1
